Caption: Synthesis of ceramide and other measured sphingolipids. Shown are simplified pathways leading to ceramide, sphingomyelin, glucosyl ceramide, and lactosyl ceramide, the four sphingolipids measured in the study. In the de novo synthesis pathway and the salvage pathway, ceramide is formed by acylation of a fatty acid (FA) to a “sphingoid” backbone, dihydrosphinganine and sphingosine, respectively. There are six ceramide synthases in humans with different fatty acid specificities, resulting in multiple ceramide species carrying different fatty acids. Synthesis of ceramide by the two pathways occurs in the endoplasmic reticulum. Ceramide can also be formed by sphingomyelinases on the plasma membrane. Sphingomyelin is synthesized by sphingomyelin synthase by addition of a choline head group to ceramide transported to the Golgi. Glucosyl ceramide is synthesized by addition of a glucose head group to ceramide, and lactosyl ceramide by further addition of galactose to glucosyl ceramide, also in the Golgi.
Paper: Circulating Sphingolipids, Insulin, HOMA-IR, and HOMA-B: The Strong Heart Family Study. Rozenn N. Lemaitre, et al. Diabetes. 2018 Aug;67(8):1663-1672. PMC6054436, F1
Pathway figure: Synthesis of ceramide and other measured sphingolipids
